Purine and Pyrimidine Biosynthesis in Escherichia coli C
Subsystem of iEC1344_C, a genome-scale metabolic model of Escherichia coli C. It holds 25 reactions and 22 genes.
The model file names no subsystems; reactions are grouped by the subsystem or pathway that their identifiers have in BiGG, VMH, KEGG or MetaCyc, so a group may be only a fragment of its pathway.

1. Phosphoribosylaminoimidazole carboxylase (mutase rxn), EC 5.4.99.18
   5-amino-1-(5-phospho-D-ribosyl)imidazole-4-carboxylate <=> 5-phosphoribosyl-5-carboxyaminoimidazole  (cytosol)
   Genes: PurE [locus_3432]
   Rhea 13194, 13196; KEGG R07405; MetaNetX MNXR95645

2. CTP synthase (glutamine), EC 6.3.4.2
   ATP + L-Glutamine + H2O + UTP => ADP + CTP + L-Glutamate + 2 H+ + Phosphate  (cytosol)
   Genes: PyrG [locus_2683]
   Rhea 26427, 26429; KEGG R00573; MetaNetX MNXR96945

3. Dihydoorotic acid dehydrogenase (quinone8)
   (S)-Dihydroorotate + Ubiquinone-8 => Orotate + Ubiquinol-8  (cytosol)
   Genes: PyrD [locus_292]
   Rhea 28689, 28688; MetaNetX MNXR97418

4. Orotate phosphoribosyltransferase, EC 2.4.2.10
   Orotidine 5'-phosphate + Diphosphate <=> Orotate + 5-Phospho-alpha-D-ribose 1-diphosphate  (cytosol)
   Genes: PyrE [locus_895]
   Rhea 10381, 10383; KEGG R01870; MetaNetX MNXR102231

5. Glutamine phosphoribosyldiphosphate amidotransferase, EC 2.4.2.14
   L-Glutamine + H2O + 5-Phospho-alpha-D-ribose 1-diphosphate => L-Glutamate + Diphosphate + 5-Phospho-beta-D-ribosylamine  (cytosol)
   Genes: PurF [locus_1313]
   Rhea 14905, 14908; KEGG R01072; MetaNetX MNXR100287

6. Phosphoribosylglycinamide synthase, EC 6.3.4.13
   ATP + Glycine + 5-Phospho-beta-D-ribosylamine <=> ADP + N1-(5-Phospho-D-ribosyl)glycinamide + H+ + Phosphate  (cytosol)
   Genes: PurD [locus_4056]
   KEGG R04144; MetaNetX MNXR103139

7. Phosphoribosylglycinamide formyltransferase, EC 2.1.2.2
   10-Formyltetrahydrofolate + N1-(5-Phospho-D-ribosyl)glycinamide <=> N2-Formyl-N1-(5-phospho-D-ribosyl)glycinamide + H+ + 5,6,7,8-Tetrahydrofolate  (cytosol)
   Genes: PurN [locus_1426]
   Rhea 15053, 15054; KEGG R04325; MetaNetX MNXR99623

8. Phosphoribosylformylglycinamidine synthase, EC 6.3.5.3
   ATP + N2-Formyl-N1-(5-phospho-D-ribosyl)glycinamide + L-Glutamine + H2O => ADP + 2-(Formamido)-N1-(5-phospho-D-ribosyl)acetamidine + L-Glutamate + H+ + Phosphate  (cytosol)
   Genes: PurL [locus_3287]
   Rhea 17132, 17129; MetaNetX MNXR138721

9. Phosphoribosylaminoimidazole synthase, EC 6.3.3.1
   ATP + 2-(Formamido)-N1-(5-phospho-D-ribosyl)acetamidine => ADP + 5-amino-1-(5-phospho-D-ribosyl)imidazole + 2 H+ + Phosphate  (cytosol)
   Genes: PurM [locus_1427]
   Rhea 23033, 23032; MetaNetX MNXR138720

10. Phosphoribosylaminoimidazole carboxylase, EC 6.3.4.18
   5-amino-1-(5-phospho-D-ribosyl)imidazole + ATP + Bicarbonate => 5-phosphoribosyl-5-carboxyaminoimidazole + ADP + H+ + Phosphate  (cytosol)
   Genes: PurK [locus_3433]
   Rhea 19318, 19320; MetaNetX MNXR95644

11. Phosphoribosylaminoimidazolecarboxamide formyltransferase, EC 2.1.2.3
   10-Formyltetrahydrofolate + 5-Amino-1-(5-Phospho-D-ribosyl)imidazole-4-carboxamide <=> 5-Formamido-1-(5-phospho-D-ribosyl)imidazole-4-carboxamide + 5,6,7,8-Tetrahydrofolate  (cytosol)
   Genes: PurH [locus_4057]
   Rhea 22192, 22193; KEGG R04560; MetaNetX MNXR95639

12. IMP cyclohydrolase, EC 2.1.2.3, 3.5.4.10
   H2O + IMP <=> 5-Formamido-1-(5-phospho-D-ribosyl)imidazole-4-carboxamide  (cytosol)
   Genes: PurH [locus_4057]
   Rhea 18446, 18445; KEGG R01127; MetaNetX MNXR100783

13. GAR transformylase-T, EC 2.1.2.-
   ATP + Formate + N1-(5-Phospho-D-ribosyl)glycinamide => ADP + N2-Formyl-N1-(5-phospho-D-ribosyl)glycinamide + H+ + Phosphate  (cytosol)
   Genes: PurT [locus_2484]
   Rhea 24830, 24832; KEGG R06974; MetaNetX MNXR100042

14. Dihydroorotic acid (menaquinone-8)
   (S)-Dihydroorotate + Menaquinone 8 => Menaquinol 8 + Orotate  (cytosol)
   Genes: PyrD [locus_292]
   Rhea 29200, 29201; MetaNetX MNXR97421

15. Dihydroorotase, EC 3.5.2.3
   (S)-Dihydroorotate + H2O <=> N-Carbamoyl-L-aspartate + H+  (cytosol)
   Genes: PyrC [locus_1245]
   Rhea 24296, 24298; KEGG R01993; MetaNetX MNXR97428

16. Aspartate carbamoyltransferase, EC 2.1.3.2
   L-Aspartate + Carbamoyl phosphate => N-Carbamoyl-L-aspartate + H+ + Phosphate  (cytosol)
   Genes: (PyrI [locus_542] and PyrB [locus_543]) or PyrB [locus_543]
   Rhea 20015, 20014; KEGG R01397; MetaNetX MNXR96080

17. Orotidine-5'-phosphate decarboxylase, EC 4.1.1.23
   H+ + Orotidine 5'-phosphate => CO2 + UMP  (cytosol)
   Genes: PyrF [locus_2935]
   Rhea 11597, 11599; KEGG R00965; MetaNetX MNXR102190

18. Phosphoribosylaminoimidazolesuccinocarboxamide synthase, EC 6.3.2.6
   5-amino-1-(5-phospho-D-ribosyl)imidazole-4-carboxylate + L-Aspartate + ATP => (S)-2-[5-Amino-1-(5-phospho-D-ribosyl)imidazole-4-carboxamido]succinate + ADP + H+ + Phosphate  (cytosol)
   Genes: PurC [locus_1452]
   Rhea 22631, 22628; KEGG R04591; MetaNetX MNXR108987

19. Adenylosuccinate lyase, EC 4.3.2.2
   (S)-2-[5-Amino-1-(5-phospho-D-ribosyl)imidazole-4-carboxamido]succinate <=> 5-Amino-1-(5-Phospho-D-ribosyl)imidazole-4-carboxamide + Fumarate  (cytosol)
   Genes: PurB [locus_1172]
   Rhea 23920, 23923; KEGG R04559; MetaNetX MNXR108966

20. Adenylsuccinate lyase, EC 4.3.2.2
   N6-(1,2-Dicarboxyethyl)-AMP <=> AMP + Fumarate  (cytosol)
   Genes: PurB [locus_1172]
   Rhea 16854, 16853; KEGG R01083; MetaNetX MNXR95493

21. Fumarate dependent DHORD, EC 1.3.98.1
   (S)-Dihydroorotate + Fumarate => Orotate + Succinate  (cytosol)
   Rhea 30059, 30060; KEGG R01867; MetaNetX MNXR97425

22. Adenylosuccinate synthase, EC 6.3.4.4
   L-Aspartate + GTP + IMP => N6-(1,2-Dicarboxyethyl)-AMP + GDP + 2 H+ + Phosphate  (cytosol)
   Genes: PurA [locus_471]
   Rhea 15755, 15756; KEGG R01135; MetaNetX MNXR95495

23. IMP dehydrogenase, EC 1.1.1.205
   H2O + IMP + NAD+ => H+ + NADH + Xanthosine 5'-phosphate  (cytosol)
   Genes: GuaB [locus_3340]
   Rhea 11711, 11710; KEGG R01130; MetaNetX MNXR100830

24. GMP synthase, EC 6.3.5.2
   ATP + L-Glutamine + H2O + Xanthosine 5'-phosphate => AMP + L-Glutamate + GMP + 2 H+ + Diphosphate  (cytosol)
   Genes: GuaA [locus_3341]
   Rhea 11680, 11682; KEGG R01231; MetaNetX MNXR100384

25. GMP reductase, EC 1.7.1.7
   GMP + 2 H+ + NADPH => IMP + NADP+ + Ammonium  (cytosol)
   Genes: GuaC [locus_659]
   Rhea 17186, 17188; KEGG R01134; MetaNetX MNXR100382

Genes: PurH, PurK, PurE, PurB, PurA, PyrG, PyrD, PyrC, PyrI, PyrB, PurN, PurT, PurF, GuaB, GuaC, GuaA, PyrF, PyrE, PurD, PurM, PurC, PurL